MNXR174803: ATP phosphohydrolase (disaccharide-importing)

Reaction: alpha-maltose (MNXM1106002) [side 1] + H(+) (MNXM1) [side 1] + ADP (MNXM40333) [side 1] + phosphate (MNXM9) [side 1] = alpha-maltose (MNXM1106002) [side 2] + ATP (MNXM3) [side 1] + H2O (WATER) [side 1]
Mass and charge balanced. Transport between compartments.
Compounds:
- alpha-maltose (MNXM1106002; chebi:18167), C12H22O11, charge 0, SMILES OC[C@H]1O[C@H](O[C@H]2[C@H](O)[C@@H](O)[C@@H](O)O[C@@H]2CO)[C@H](O)[C@@H](O)[C@@H]1O
- H(+) (MNXM1; mnx:PROTON), H, charge 1, SMILES [H+]
- ADP (MNXM40333; chebi:456216), C10H12N5O10P2, charge -3, SMILES NC1=NC=NC2=C1N=CN2[C@@H]1O[C@H](COP(=O)([O-])OP(=O)([O-])[O-])[C@@H](O)[C@H]1O
- phosphate (MNXM9; chebi:43474), HO4P, charge -2, SMILES [H]OP(=O)([O-])[O-]
- ATP (MNXM3; chebi:30616), C10H12N5O13P3, charge -4, SMILES NC1=NC=NC2=C1N=CN2[C@@H]1O[C@H](COP(=O)([O-])OP(=O)([O-])OP(=O)([O-])[O-])[C@@H](O)[C@H]1O
- H2O (WATER; mnx:WATER), H2O, charge 0, SMILES [H]O[H]
EC numbers: 3.6.3.18 (Transferred entry: 7.5.2.2)

The same reaction in each source database:
- ModelSEED rxn18483 (ATP phosphohydrolase (disaccharide-importing); 3.6.3.18-RXN.ce.metaexp.ALPHA-MALTOSE_ALPHA-MALTOSE; oligosaccharide-transporting ATPase): H2O [inside] + ATP [inside] + alpha-Maltose [outside] = ADP [inside] + Phosphate [inside] + H+ [inside] + alpha-Maltose [inside]
